Text mining of the figure suggests these Homo sapiens genes: ACY1, PC, LPA, DAG1

Caption: Plant lipid metabolic network of TAG assembly. TAG is synthesized from multiple substrate pools including at least three DAG pools and at least two acyl donors (acyl-CoA and PC). The path of acyl flux through the network into TAG ultimately determines the final oil fatty acid composition. Dotted lines indicate acyl group transfer, solid lines indicate flux of the glycerol backbone. A, Fatty acid modification on PC (e.g. desaturation, hydroxylation). B, Acyl editing cycle exchanging fatty acids between PC and acyl-CoA pools. C, Fatty acid elongation. D, De novo DAG(1) can be used directly for TAG synthesis as in the Kennedy pathway (gray shade), or can be used to produce PC and subsequently PC-derived DAG(2) prior to TAG synthesis (blue shade). A third pool of DAG(3) may be associated with the oil body and made up of both sources and can be used for TAG biosynthesis. G3P, glycerol-3-phosphate; LPA, lyso-phosphatidic acid; PA, phosphatidic acid.
Paper: Triacylglycerol remodeling in Physaria fendleri indicates oil accumulation is dynamic and not a metabolic endpoint. Sajina Bhandari, et al. Plant Physiol. 2021 Oct;187(2):799-815. PMC8491037, F1
Pathway figure: Triacylglycerol remodeling in Physaria fendleri indicates oil accumulation is dynamic and not a metabolic endpoint
